Prohexadione-calcium: biotransformation pathway (enviPath, EAWAG-SOIL)

Prohexadione-calcium degraded rapidly in all soils. Extractable radioactivity declined over the incubation period and there was a concurrent increase in unextractable residues, which generally peaked after 16 to 26 days. Mineralisation in all soils was significant with levels of 14CO2 of 35.3 to 66.5 % AR at the end of the incubation period. Most of the extracted radioactivity was identified as prohexadione. Very small quantities of three metabolites were detected (despropionyl prohexadione, UK1, UK2) and these levels remained < 5 % AR throughout the study.